Working model for the roles of the mitochondrial chaperones Ssq1-Jac1 and the glutaredoxin Grx5 in Fe/S protein maturation in eukaryotes
The mitochondrial Hsp70 chaperone Ssq1 facilitates Fe/S cluster transfer from Isu1 to Grx5 by complex formation. Marta A. Uzarska, et al. Mol Biol Cell. 2013 Jun 15;24(12):1830-1841. PMC3681689, F6

Working model for the roles of the mitochondrial chaperones Ssq1-Jac1 and the glutaredoxin Grx5 in Fe/S protein maturation in eukaryotes. The model is based on the well-established working cycle of the Hsp70 chaperone system in the ISC assembly pathway (; ) and integrates the findings on Grx5 function from this work. 1) Initially, an ISC is synthesized de novo on the scaffold protein Isu1 involving early-acting ISC assembly components such as Nfs1-Isd11 (). 2) The cochaperone Jac1 recruits the ISC-loaded Isu1 and targets it to the ATP-bound form of the Hsp70 chaperone Ssq1. 3) Grx5 binds to Ssq1 in either its ATP- and ADP-bound state but has a higher affinity for the ADP-bound form of Ssq1. Most likely Grx5 binding to Ssq1 precedes that of Isu1, but the presence of Grx5 on Ssq1 is no prerequisite for binding of Isu1 to the chaperone. 4) Jac1- and Isu1-induced ATP hydrolysis triggers a conformational change of the peptide-binding domain of Ssq1, leading to tight binding of the LPPVK peptide of Isu1 and of Grx5. 5) The simultaneous presence of these two proteins on Ssq1 facilitates efficient ISC transfer from Isu1 to Grx5. 6) The nucleotide exchange factor Mge1 mediates the exchange of ADP to ATP on Ssq1. The associated conformational switch leads to less stable binding of Isu1 and Grx5, resulting in dissociation of the trimeric Ssq1-Isu1-Grx5 complex. 7) Finally, Grx5 facilitates ISC integration into recipient apoproteins, a function performed in cooperation with late-acting ISC targeting factors such as Isa1-Isa2, Iba57, Ind1, and Nfu1. For further details see the text and ).

Candidate Homo sapiens genes, from OCR of the figure and alias matching: NFS1, IBA57, NFU1
